ATP:GMP phosphotransferase
KEGG reaction R00332

## Equation
ATP + GMP <=> ADP + GDP

## Compounds
* ATP (C00002, C10H16N5O13P3)
* ADP (C00008, C10H15N5O10P2)
* GDP (C00035, C10H15N5O11P2)
* GMP (C00144, C10H14N5O8P)

## Substrate-product pairs
* ATP / ADP (RC00002)
* GDP / GMP (RC00002)

## Pathways
* Purine metabolism (map00230)
* Metabolic pathways (map01100)
* Nucleotide metabolism (map01232)

## Modules
* Guanine ribonucleotide biosynthesis, IMP => GDP,GTP (M00050)

## Enzymes
* guanylate kinase (EC 2.7.4.8)

## Orthologs
* guanylate kinase (gmk, GUK1, K00942): human GUK1; budding yeast GUK1; Arabidopsis GK-1, AT3G06200, AGK2; E. coli gmk

## Cross-references
* RHEA: 20783
